Possible Homo sapiens genes, matched automatically to the figure's text: GATA4, SMAD2, SMAD3

Caption: Proposed model of the effect of crocetin on cardiac hypertrophy, inflammation and fibrosis. Crocetin blocks the production of ROS induced by hypertrophic stimulant and leads to the inhibition of cardiac hypertrophy and heart failure. In this study, we have shown that the inhibitory effects of crocetin are achieved by blocking ROS-dependent three proposed signalling pathways. First, increased level of ROS leads to signalling through the IKKβ/p65/NF-κB pathway, promoting cytokine expression and leading to inflammation. Second, increased ROS level may also activate MEK-ERK1/2-dependent GATA-4 activation, activate ANP and BNP expression and subsequently lead to cardiac hypertrophy. Third, ROS is shown to promote the Smad signalling pathway by activation of MEK-ERK1/2 signalling. Subsequent expression of fibrosis markers CTGF, collagen (Col) I and Col II leads to collagen synthesis and fibrosis. Crocetin blocks all of the proposed ROS-dependent signalling pathways and then protects against cardiac hypertrophy, inflammation and fibrosis and the progression of heart failure.
Paper: Crocetin protects against cardiac hypertrophy by blocking MEK-ERK1/2 signalling pathway. Jun Cai, et al. J Cell Mol Med. 2009 May;13(5):909-925. PMC3823407, 8
Pathway figure: Proposed model of the effect of crocetin on cardiac hypertrophy, inflammation and fibrosis
